# XRCC6
Organism: Homo sapiens
Identifier: P12956
Protein name: DNA repair protein Ku70

Regulation collected from pathway and interaction resources:
H2AX (Histone H2AX) acts on XRCC6 [ACSN, HINT; PMID 11850621, 11877377, 12607003, 15279786, 15459660, 15964794, 16163361, 16531125, 17303408, 17660363, 18006705, 18087292, 18583988, 18584027, 18590585, 18678890, 18809224, 19772495, 19793801, 20723763, 21376743, 22743550, 23847781, 24050180, 7575488, 9407949, 9488723, 18406329, 23145133, 33961781]
MRE11 (Double-strand break repair protein MRE11) acts on XRCC6 [ACSN, HPRD, Lit-BM-17, SPIKE; PMID 11850621, 11877377, 12607003, 15279786, 15459660, 15964794, 16163361, 16531125, 17303408, 17660363, 18006705, 18087292, 18583988, 18584027, 18590585, 18678890, 18809224, 19772495, 19793801, 20723763, 21376743, 22743550, 23847781, 24050180, 7575488, 9407949, 9488723, 10508516, 16189514]
ATM (Serine-protein kinase ATM) activates XRCC6 [ACSN, PhosphoSite, SIGNOR, SPIKE, iPTMnet; PMID 11850621, 11877377, 12607003, 15279786, 15459660, 15964794, 16163361, 16531125, 17303408, 17660363, 18006705, 18087292, 18583988, 18584027, 18590585, 18678890, 18809224, 19772495, 19793801, 20723763, 21376743, 22743550, 23847781, 24050180, 7575488, 9407949, 9488723, 26337656]
PRKDC (DNA-dependent protein kinase catalytic subunit) activates XRCC6 [BioGRID, DIP, HINT, HPRD, IntAct, PhosphoPoint, PhosphoSite, SIGNOR, Wang, dbPTM, iPTMnet, phosphoELM; PMID 8422676, 10064605, 10750018, 15941674, 17308091, 19303849, 21575865, 26175416, 26496610, 28840859, 33077952, 33385326, 33854234, 34352203, 34936881, 35271311, 36604499, 37256947, 37256950, 37311458, 10446239, 11279128, 9312071, 20711232, 9362500, 26337656]
SIRT1 (NAD-dependent protein deacetylase sirtuin-1) activates XRCC6 [ACSN, HINT, IntAct, SPIKE; PMID 15205477, 17334224, 16189514]
ABL1 (Tyrosine-protein kinase ABL1) acts on XRCC6 [BioGRID, HPRD, PhosphoPoint, SPIKE; PMID 9798959, 16713569]
CDK2 (Cyclin-dependent kinase 2) acts on XRCC6 [HINT, HPRD, PhosphoSite, iPTMnet; PMID 15159402, 27402161]
EGFR (Epidermal growth factor receptor) acts on XRCC6 [HPRD, PhosphoPoint, SPIKE; PMID 9430697, 16713569]
MAPK8 (Mitogen-activated protein kinase 8) acts on XRCC6 [HPRD, PhosphoPoint, SPIKE; PMID 11749722, 16713569]
BCL2 (Apoptosis regulator Bcl-2) inhibits XRCC6 [SPIKE; PMID 18313378]
CHEK1 (Serine/threonine-protein kinase Chk1) acts on XRCC6 [HPRD, PhosphoPoint, PhosphoSite, iPTMnet; PMID 12756247]
GZMA (Granzyme A) activates XRCC6 [InnateDB, Wang; PMID 16440001]
SIRT3 (NAD-dependent protein deacetylase sirtuin-3, mitochondrial) activates XRCC6 [SPIKE; PMID 18710944]
SRC (Proto-oncogene tyrosine-protein kinase Src) acts on XRCC6 [PhosphoSite, REACH, RLIMS-P, iPTMnet; PMID 27998981]
hsa-miR-124-3p targets the mRNA of XRCC6 [miRTarBase; PMID 24166354]
hsa-miR-17-5p targets the mRNA of XRCC6 [miRTarBase; PMID 32442343]
Phosphorylation at Ser6 by PRKDC [HPRD, PhosphoSite, phosphoELM]
Phosphorylation at Ser27 by PRKDC [PhosphoSite, SIGNOR; PMID 26337656]; ATM [PhosphoSite, SIGNOR; PMID 26337656]
Phosphorylation at Ser33 by PRKDC [PhosphoSite, SIGNOR; PMID 26337656]; ATM [PhosphoSite, SIGNOR; PMID 26337656]
Phosphorylation at Ser51 by PRKDC [PhosphoSite, dbPTM; PMID 9362500]
Phosphorylation at Thr455 by CDK2 [HPRD, PhosphoSite]
Phosphorylation at Ser477 by CHEK1 [PhosphoSite]
Phosphorylation at Tyr530 by SRC [PhosphoSite, REACH, RLIMS-P; PMID 27998981]
Binding partners, no direction known: ABCD4 [HPRD, SPIKE; PMID 16169070]; ACD [HPRD, SPIKE; PMID 16169070, 16713569]; APEX1 [HPRD, SPIKE; PMID 8621488, 16189514]; APLF [HINT, Lit-BM-17; PMID 17396150, 23178593, 33961781, 26186194, 27067600]; AR [HPRD, NetPath; PMID 15640154]; ARAP1 [HPRD, Lit-BM-17, SPIKE; PMID 16169070]; ATP23 [HPRD, Lit-BM-17; PMID 10219089]; ATP6V1E1 [HPRD, SPIKE; PMID 16169070]; CBX5 [HPRD, LMPID, Lit-BM-17, SPIKE; PMID 11112778, 16189514]; CCNA1 [HPRD, SPIKE; PMID 15159402, 16189514]; CCT3 [HPRD, SPIKE; PMID 15383276, 16713569]; CD40 [HPRD, SPIKE; PMID 10514012, 16189514]; CDCA5 [HPRD, SPIKE; PMID 16169070]; CLTC [HPRD, SPIKE; PMID 15383276, 16713569]; CLU [HINT, HPRD, Lit-BM-17, SPIKE; PMID 10219089, 12551933, 19118032, 19177010, 21042904, 16189514]; CRAMP1 [HPRD, SPIKE; PMID 16169070]; CREBBP [HINT, Lit-BM-17; PMID 15023334, 9488450]; DCLRE1C [HINT, Wang; PMID 34936881]; DHX9 [SPIKE; PMID 15613478]; DNTT [HPRD, SPIKE; PMID 10570175, 16189514]; EP300 [HINT, Lit-BM-17; PMID 15023334, 21988832]; FMNL1 [HPRD, Lit-BM-17, SPIKE; PMID 16169070, 23182705]; GAL3ST4 [HPRD, SPIKE; PMID 16169070]; GSE1 [HPRD, SPIKE; PMID 16169070, 17145710]; HMGA2 [HINT, Lit-BM-17; PMID 18850631, 33961781]; HOXC4 [HINT, HPRD, Lit-BM-17; PMID 11279128, 12672812]; HSF1 [HPRD, SPIKE; PMID 11162511, 16189514]; HTT [HPRD, IntAct, Lit-BM-17, SPIKE; PMID 15383276, 32814053, 16713569]; ILVBL [HPRD, SPIKE; PMID 16169070]; JPT2 [HPRD, SPIKE; PMID 16169070]
Binding partners, no direction known: KAT2A [HINT, HPRD, Lit-BM-17, MPPI; PMID 9488450, 9488451]; LIG4 [HINT, Wang; PMID 26496610, 33854234, 34352203, 37256947, 37256950, 37311458]; NCF4 [HPRD, Lit-BM-17; PMID 9914162]; NIT1 [HPRD, SPIKE; PMID 16169070, 16713569]; NOTCH1 [HPRD, SPIKE; PMID 16169070, 16713569]; PAEP [HPRD, SPIKE; PMID 16169070]; PAFAH1B3 [HPRD, SPIKE; PMID 16169070]; PARP1 [HINT, HPRD, NetPath, SPIKE; PMID 10400681, 14734561, 16490787, 17283121, 33961781, 35271311, 15640154, 17145710]; PCNA [HPRD, Lit-BM-17, SPIKE; PMID 11239001, 12171929, 24695737, 16713569]; PECAM1 [HPRD, SPIKE; PMID 16169070]; PGAM1 [HPRD, SPIKE; PMID 16169070]; POR [HPRD, SPIKE; PMID 16169070]; POU2F1 [HPRD, SPIKE; PMID 12672812, 16189514]; POU2F2 [HPRD, Lit-BM-17, SPIKE; PMID 11279128, 16189514]; PPM1G [HINT, IntAct; PMID 28330616, 35271311]; PTTG1 [HPRD, Lit-BM-17, SPIKE; PMID 11238996, 16713569]; RBBP4 [HPRD, SPIKE; PMID 16169070]; RPLP1 [HPRD, SPIKE; PMID 16169070]; RRAS2 [HPRD, SPIKE; PMID 16169070]; SERPINB9 [HPRD, SPIKE; PMID 16169070]; SFPQ [SPIKE; PMID 15590677]; SKIL [HPRD, SPIKE; PMID 15231748]; SMAD3 [HPRD, SPIKE; PMID 15231748, 16189514]; SMAD7 [HPRD, SPIKE; PMID 15231748]; SNTA1 [HPRD, SPIKE; PMID 16169070]; SNU13 [HPRD, SPIKE; PMID 16169070]; TBCD [HPRD, SPIKE; PMID 16169070]; TCF4 [HPRD, SPIKE; PMID 17283121]; TCF7L2 [HINT, IntAct, SPIKE; PMID 17283121, 30833792, 17145710]; TERF2 [HINT, HPRD, Lit-BM-17; PMID 10984620, 11112778, 26496610, 21044950]
Binding partners, no direction known: TERF2IP [HINT, IntAct, Lit-BM-17, SPIKE; PMID 15383534, 26496610, 21044950, 15100233, 17145710]; TERT [HPRD, Wang; PMID 12377759]; TPT1 [HINT, IntAct; PMID 22451927, 27607350]; VAV1 [HPRD, Lit-BM-17, SPIKE; PMID 8524317, 16713569]; WBP4 [DOMINO, SPIKE; PMID 16055720]; WRN [HINT, HPRD, IntAct, SPIKE; PMID 10783163, 11328876, 12177300, 14734561, 26496610, 33961781, 16713569]; XRCC4 [DIP, HINT, IntAct, Wang; PMID 17124166, 26496610]; XRCC5 [BioGRID, HINT, HPRD, HuRI, InnateDB, IntAct, Lit-BM-17, MPPI, SPIKE, Wang; PMID 10207052, 11493912, 17159921, 18809223, 21454661, 30585729, 9813006, 10219089, 10446239, 10750018, 10783163, 11196700, 12145306, 12519782, 16713581, 17283121, 17308091, 21070772, 22451927, 25574025, 26496610, 28840859, 30291363, 33077952, 33385326, 33511782, 33854234, 33961781, 34352203, 34936881, 36400800, 36604499, 37256947, 37256950, 37311458, 37870477, 7699019, 8702520, 24098118, 30021884, 32296183, 10757784, 10984620, 15023334, 15367688, 15520013, 15910003, 19118032, 19177010, 19906305, 21172662, 21679440, 9488451, 17145710]; XRCC6 [HINT, NetPath; PMID 10750018, 30291363, 37256950, 15640154]; YWHAZ [HPRD, SPIKE; PMID 16169070]

Intercellular roles and location: ecm, extracellular, intracellular
NetPath pathways: Androgen receptor (AR)